One subsystem of iEC1356_Bl21DE3, a genome-scale metabolic model of Escherichia coli BL21(DE3): 1 reaction and 2 genes.
The model file names no subsystems; reactions are grouped by the subsystem or pathway that their identifiers have in BiGG, VMH, KEGG or MetaCyc, so a group may be only a fragment of its pathway.

1. HCO3 equilibration reaction, EC 4.2.1.1
   CO2 + H2O <-> H+ + Bicarbonate  (cytosol)
   Genes: ECD_RS00655 or ECD_RS01550
   Rhea 10749, 10748; KEGG R10092, R00132; MetaNetX MNXR100482

Genes: ECD_RS00655, ECD_RS01550

Subsystem: Butanoate metabolism